GPD1L, glycerol-3-phosphate dehydrogenase 1-like (Homo sapiens)
============================================================

Lipid-related gene in the LIPID MAPS Proteome Database (LMP012353). Gene ID 23171. UniProt Q8N335.

Synonyms: GPD1-L;
Map Location: 3p22.3
EC Number: 1.1.1.8;
Summary: The protein encoded by this gene catalyzes the conversion of sn-glycerol 3-phosphate to glycerone phosphate. The encoded protein is found in the cytoplasm, associated with the plasma membrane, where it binds the sodium channel, voltage-gated, type V, alpha subunit (SCN5A). Defects in this gene are a cause of Brugada syndrome type 2 (BRS2) as well as sudden infant death syndrome (SIDS). [provided by RefSeq, Jul 2010]
Catalytic Activity: sn-glycerol 3-phosphate + NAD(+) = glycerone phosphate + NADH.
Disease: Brugada syndrome 2 (BRGDA2) [MIM:611777]: A tachyarrhythmia characterized by right bundle branch block and ST segment elevation on an electrocardiogram (ECG). It can cause the ventricles to beat so fast that the blood is prevented from circulating efficiently in the body. When this situation occurs, the individual will faint and may die in a few minutes if the heart is not reset Note=The disease is caused by mutations affecting the gene represented in this entry.
Disease: Sudden infant death syndrome (SIDS) [MIM:272120]: SIDS is the sudden death of an infant younger than 1 year that remains unexplained after a thorough case investigation, including performance of a complete autopsy, examination of the death scene, and review of clinical history. Pathophysiologic mechanisms for SIDS may include respiratory dysfunction, cardiac dysrhythmias, cardiorespiratory instability, and inborn errors of metabolism, but definitive pathogenic mechanisms precipitating an infant sudden death remain elusive Note=Disease susceptibility is associated with variations affecting the gene represented in this entry.
Function: Plays a role in regulating cardiac sodium current; decreased enzymatic activity with resulting increased levels of glycerol 3-phosphate activating the DPD1L-dependent SCN5A phosphorylation pathway, may ultimately lead to decreased sodium current; cardiac sodium current may also be reduced due to alterations of NAD(H) balance induced by DPD1L
Similarity: Belongs to the NAD-dependent glycerol-3-phosphate dehydrogenase family
Subcellular Location: Cytoplasm Note=Localized to the region of the plasma membrane.
Subunit: Interacts with SCN5A. {ECO:0000269 PubMed:19666841, ECO:0000269 Ref.8}.
Tissue Specificity: Most highly expressed in heart tissue, with lower levels in the skeletal muscle, kidney, lung and other organs
KEGG pathways: Glycerophospholipid metabolism
Reactome pathways: Fatty acid, triacylglycerol, and ketone body metabolism; Glycerophospholipid biosynthesis; Metabolism; Metabolism of lipids and lipoproteins; Phospholipid metabolism; Synthesis of PA; Triglyceride Biosynthesis
GO function: glycerol-3-phosphate dehydrogenase [NAD+] activity (IEA); ion channel binding (IPI); NAD binding (IEA); sodium channel regulator activity (IMP)
GO process: carbohydrate metabolic process (IEA); cellular lipid metabolic process (TAS); glycerol-3-phosphate catabolic process (IEA); glycerophospholipid biosynthetic process (TAS); NADH metabolic process (IEA); NAD metabolic process (IMP); negative regulation of peptidyl-serine phosphorylation (IMP); negative regulation of protein kinase C signaling (IMP); phosphatidic acid biosynthetic process (TAS); phospholipid metabolic process (TAS); positive regulation of protein localization to cell surface (IMP); positive regulation of sodium ion transport (IMP); regulation of heart rate (IMP); regulation of sodium ion transmembrane transporter activity (IMP); regulation of ventricular cardiac muscle cell membrane depolarization (IMP); small molecule metabolic process (TAS); triglyceride biosynthetic process (TAS); ventricular cardiac muscle cell action potential (IMP)
GO component: cytosol (TAS); extracellular vesicular exosome (IDA); glycerol-3-phosphate dehydrogenase complex (IEA); plasma membrane (IDA)
Domains: 6-phosphogluconate dehydrogenase, C-terminal-like; Dehydrogenase, multihelical; Glycerol-3-phosphate dehydrogenase, NAD-dependent; Glycerol-3-phosphate dehydrogenase, NAD-dependent, C-terminal; Glycerol-3-phosphate dehydrogenase, NAD-dependent, N-terminal; Glycerol-3-phosphate dehydrogenase, NAD-dependent, eukaryotic; NAD(P)-binding domain